MNXR134960: acetoin transport via ABC system

Reaction: ACTN [side 1] + H(+) [side 1] + ADP [side 1] + phosphate [side 1] = ACTN [side 2] + ATP [side 1] + H2O [side 1]
Mass and charge balanced. Transport between compartments.
Compounds:
- ACTN (MNXM1137655; seedM:cpd00361), C4H8O2, charge 0, SMILES CC(=O)[C@H](C)O
- H(+) (MNXM1; mnx:PROTON), H, charge 1, SMILES [H+]
- ADP (MNXM40333; chebi:456216), C10H12N5O10P2, charge -3, SMILES NC1=NC=NC2=C1N=CN2[C@@H]1O[C@H](COP(=O)([O-])OP(=O)([O-])[O-])[C@@H](O)[C@H]1O
- phosphate (MNXM9; chebi:43474), HO4P, charge -2, SMILES [H]OP(=O)([O-])[O-]
- ATP (MNXM3; chebi:30616), C10H12N5O13P3, charge -4, SMILES NC1=NC=NC2=C1N=CN2[C@@H]1O[C@H](COP(=O)([O-])OP(=O)([O-])OP(=O)([O-])[O-])[C@@H](O)[C@H]1O
- H2O (WATER; mnx:WATER), H2O, charge 0, SMILES [H]O[H]

The same reaction in each source database:
- ModelSEED rxn05489 (acetoin transport via ABC system; ACTNabc): H2O [inside] + ATP [inside] + ACTN [outside] = ADP [inside] + Phosphate [inside] + H+ [inside] + ACTN [inside]
- ModelSEED rxn11048 (acetoin transport via ABC system; rbs_120): H2O [inside] + ATP [inside] + ACTN [outside] = ADP [inside] + Phosphate [inside] + H+ [inside] + ACTN [inside]
